Drug: Lidocaine (JP19/USP/INN)
KEGG drug D00358
Also called: Dentipatch (TN); Xylocaine (TN)

Properties:
  Formula: C14H22N2O
  Exact mass: 234.1732
  Mol weight: 234.34

Efficacy:
  Anesthetic (topical), Antiarrhythmic, Sodium channel blocker

Targets:
  SCN1A
  SCN2A
  SCN3A
  SCN4A
  SCN5A
  SCN8A
  SCN9A
  SCN10A
  SCN11A

Pathways of the targets:
  Adrenergic signaling in cardiomyocytes (hsa04261)
  Dopaminergic synapse (hsa04728)

Metabolism:
  Enzyme: CYP1A2, CYP3A4

Class:
  Cardiovascular agent
  DG01653  Antiarrhythmics
  DG01652  Class I antiarrhythmic agent
  DG01651  Class Ib antiarrhythmic agent
  Neuropsychiatric agent
  DG02030  Anesthetics
  DG01675  Local anesthetic
  DG01673  Amide type local anesthetic
  Metabolizing enzyme substrate
  DG01892  CYP1A2 substrate
  DG01633  CYP3A/CYP3A4 substrate
  DG02913  CYP3A4 substrate

Products:
  LIDOCAINE (A-S Medication Solutions), LIDOCAINE (A-S Medication Solutions), LIDOCAINE (A-S Medication Solutions), LIDOCAINE (A-S Medication Solutions), LIDOCAINE (ASCLEMED USA), LIDOCAINE (ATLANTIC BIOLOGICALS CORP.), LIDOCAINE (AVKARE), LIDOCAINE (Actavis Pharma), LIDOCAINE (Actavis Pharma), LIDOCAINE (Advanced Rx Pharmacy of Tennessee), LIDOCAINE (Advanced Rx Pharmacy of Tennessee), LIDOCAINE (Advanced Rx Pharmacy of Tennessee), LIDOCAINE (Advanced Rx Pharmacy of Tennessee), LIDOCAINE (Advanced Rx Pharmacy of Tennessee), LIDOCAINE (Advanced Rx of Tennessee), LIDOCAINE (Advanced Rx of Tennessee), LIDOCAINE (Advanced Rx of Tennessee), LIDOCAINE (Advanced Rx of Tennessee), LIDOCAINE (Advanced Rx of Tennessee), LIDOCAINE (Alembic Pharmaceuticals Limited), LIDOCAINE (Alembic Pharmaceuticals), LIDOCAINE (Amneal Pharmaceuticals LLC), LIDOCAINE (Amneal Pharmaceuticals LLC), LIDOCAINE (Amneal Pharmaceuticals LLC), LIDOCAINE (Ascend Laboratories), LIDOCAINE (Asclemed USA), LIDOCAINE (Asclemed USA), LIDOCAINE (Asclemed USA), LIDOCAINE (Asclemed USA), LIDOCAINE (Asclemed USA), LIDOCAINE (Asclemed USA), LIDOCAINE (Aurobindo Pharma Limited), LIDOCAINE (AvKARE), LIDOCAINE (Bryant Ranch Prepack), LIDOCAINE (Bryant Ranch Prepack), LIDOCAINE (Bryant Ranch Prepack), LIDOCAINE (Bryant Ranch Prepack), LIDOCAINE (Bryant Ranch Prepack), LIDOCAINE (Bryant Ranch Prepack), LIDOCAINE (Bryant Ranch Prepack), LIDOCAINE (Bryant Ranch Prepack), LIDOCAINE (Bryant Ranch Prepack), LIDOCAINE (Bryant Ranch Prepack), LIDOCAINE (Bryant Ranch Prepack), LIDOCAINE (Bryant Ranch Prepack), LIDOCAINE (Cardinal Health 107), LIDOCAINE (Cardinal Health 107), LIDOCAINE (DIRECT RX), LIDOCAINE (DIRECT RX), LIDOCAINE (Direct_Rx), LIDOCAINE (Direct_Rx), LIDOCAINE (Direct_Rx), LIDOCAINE (Direct_rx), LIDOCAINE (Encube Ethicals), LIDOCAINE (Fougera Pharmaceuticals), LIDOCAINE (Glenmark Pharmaceuticals), LIDOCAINE (Golden State Medical Supply), LIDOCAINE (Golden State Medical Supply), LIDOCAINE (Macleods Pharmaceuticals Limited), LIDOCAINE (Northstar Rx LLC), LIDOCAINE (NuCare Pharmaceuticals), LIDOCAINE (PHOENIX RX LLC), LIDOCAINE (PHOENIX RX LLC), LIDOCAINE (PHOENIX RX LLC), LIDOCAINE (PHOENIX RX LLC), LIDOCAINE (PHOENIX RX LLC), LIDOCAINE (PHOENIX RX LLC), LIDOCAINE (Par Health USA), LIDOCAINE (Preferred Pharmaceuticals), LIDOCAINE (Preferred Pharmaceuticals), LIDOCAINE (Preferred Pharmaceuticals), LIDOCAINE (Preferred Pharmaceuticals), LIDOCAINE (Preferred Pharmaceuticals), LIDOCAINE (Preferred Pharmaceuticals), LIDOCAINE (Proficient Rx LP), LIDOCAINE (Proficient Rx LP), LIDOCAINE (Proficient Rx LP), LIDOCAINE (Proficient Rx LP), LIDOCAINE (Proficient Rx LP), LIDOCAINE (Proficient Rx LP), LIDOCAINE (Proficient Rx LP), LIDOCAINE (PureTek Corporation), LIDOCAINE (QUAGEN PHARMACEUTICALS LLC), LIDOCAINE (Quality Care Products LLC), LIDOCAINE (Quality Care Products), LIDOCAINE (Quality Care Products), LIDOCAINE (REMEDYREPACK), LIDOCAINE (REMEDYREPACK), LIDOCAINE (REMEDYREPACK), LIDOCAINE (REMEDYREPACK), LIDOCAINE (REMEDYREPACK), LIDOCAINE (REMEDYREPACK), LIDOCAINE (Septodont), LIDOCAINE (Sportpharm LLC), LIDOCAINE (Sportpharm LLC), LIDOCAINE (St. Mary's Medical Park Pharmacy), LIDOCAINE (Strides Pharma Science Limited), LIDOCAINE (Sun Pharmaceutical Industries), LIDOCAINE (Sun Pharmaceutical Industries), LIDOCAINE 5% (A-S Medication Solutions), LIDOCAINE 5% (Asclemed USA), LIDOCAINE 5% (NuCare Pharmaceuticals), LIDOCAINE 5% (REMEDYREPACK), LIDOCAINE 5% (St. Mary's Medical Park Pharmacy), LIDOCAINE 5% (YARAL Pharma), LIDOCAINE 5% PATCH (Medcore LLC), LIDOCAINE PATCH (Direct_Rx), LIDOCAN (PURETEK CORPORATION), LIDOCAN III (PURETEK CORPORATION), LIDOCAN IV (PURETEK CORPORATION), LIDOCAN V (PURETEK CORPORATION), LIDOCAN VI (PURETEK CORPORATION), LIDOCAN VII (PURETEK CORPORATION), LIDOX 5 PATCH (Injecta Medcial LLC), TRIDACAINE II (Trifluent Pharma LLC), TRIDACAINE III (Trifluent Pharma LLC), TRIDACAINE XL (Trifluent Pharma LLC)

Classification:
  Anatomical Therapeutic Chemical (ATC) classification > C CARDIOVASCULAR SYSTEM > C01 CARDIAC THERAPY > C01B ANTIARRHYTHMICS, CLASS I AND III > C01BB Antiarrhythmics, class Ib > C01BB01 Lidocaine
  Anatomical Therapeutic Chemical (ATC) classification > C CARDIOVASCULAR SYSTEM > C05 VASOPROTECTIVES > C05A AGENTS FOR TREATMENT OF HEMORRHOIDS AND ANAL FISSURES FOR TOPICAL USE > C05AD Local anesthetics > C05AD01 Lidocaine
  Anatomical Therapeutic Chemical (ATC) classification > D DERMATOLOGICALS > D04 ANTIPRURITICS, INCL. ANTIHISTAMINES, ANESTHETICS, ETC. > D04A ANTIPRURITICS, INCL. ANTIHISTAMINES, ANESTHETICS, ETC. > D04AB Anesthetics for topical use > D04AB01 Lidocaine
  Anatomical Therapeutic Chemical (ATC) classification > N NERVOUS SYSTEM > N01 ANESTHETICS > N01B ANESTHETICS, LOCAL > N01BB Amides > N01BB02 Lidocaine
  Anatomical Therapeutic Chemical (ATC) classification > R RESPIRATORY SYSTEM > R02 THROAT PREPARATIONS > R02A THROAT PREPARATIONS > R02AD Anesthetics, local > R02AD02 Lidocaine
  Anatomical Therapeutic Chemical (ATC) classification > S SENSORY ORGANS > S01 OPHTHALMOLOGICALS > S01H LOCAL ANESTHETICS > S01HA Local anesthetics > S01HA07 Lidocaine
  Anatomical Therapeutic Chemical (ATC) classification > S SENSORY ORGANS > S02 OTOLOGICALS > S02D OTHER OTOLOGICALS > S02DA Analgesics and anesthetics > S02DA01 Lidocaine
  USP drug classification > Anesthetics > Local Anesthetics > Lidocaine
  Therapeutic category of drugs in Japan > 1  Agents affecting nervous system and sensory organs > 12  Agents affecting peripheral nervous system > 121  Local anesthetics > 1214  Xylidines
  Classification of Japanese OTC drugs > Agents for  urogenital organs and anus > 30 Hemorrhoid drugs for external use
  Classification of Japanese OTC drugs > Agents for integumentary system > 57 Analgesic, antipruritic, astringent, and anti-inflammatory remedies (incl. gel patches)
  Risk category of Japanese OTC drugs > Second-class OTC drugs > Inorganic and organic chemicals > Lidocaine
  Drug groups > Cardiovascular agent > DG01653  Antiarrhythmics > DG01652  Class I antiarrhythmic agent > DG01651  Class Ib antiarrhythmic agent > DG00196  Lidocaine
  Drug groups > Neuropsychiatric agent > DG02030  Anesthetics > DG01675  Local anesthetic > DG01673  Amide type local anesthetic > DG00196  Lidocaine
  Drug groups > Metabolizing enzyme substrate > DG01892  CYP1A2 substrate > DG00196  Lidocaine
  Drug groups > Metabolizing enzyme substrate > DG01633  CYP3A/CYP3A4 substrate > DG02913  CYP3A4 substrate > DG00196  Lidocaine
  Target-based classification of drugs > Ion channels > Voltage-gated ion channels > Sodium channels > SCN1A
  Target-based classification of drugs > Ion channels > Voltage-gated ion channels > Sodium channels > SCN2A
  Target-based classification of drugs > Ion channels > Voltage-gated ion channels > Sodium channels > SCN3A
  Target-based classification of drugs > Ion channels > Voltage-gated ion channels > Sodium channels > SCN4A
  Target-based classification of drugs > Ion channels > Voltage-gated ion channels > Sodium channels > SCN5A
  Target-based classification of drugs > Ion channels > Voltage-gated ion channels > Sodium channels > SCN8A
  Target-based classification of drugs > Ion channels > Voltage-gated ion channels > Sodium channels > SCN9A
  Target-based classification of drugs > Ion channels > Voltage-gated ion channels > Sodium channels > SCN10A
  Target-based classification of drugs > Ion channels > Voltage-gated ion channels > Sodium channels > SCN11A
  Drugs listed in the Japanese Pharmacopoeia > Chemicals
  Drug metabolizing enzymes and transporters [br08309.html] > Drug metabolizing enzymes

Comment:
  Anilide derivative
  Same as: C07073
  Therapeutic category: 1214
  ATC code: C01BB01 C05AD01 D04AB01 N01BB02 R02AD02 S01HA07 S02DA01
  Chemical structure group: DG00196
  Product (DG00196): D00358<JP/US> D02086<JP/US> D08127<JP/US>
  Product (mixture): D02740<JP/US> D04688<JP> D04692<JP> D04881<JP> D07742<JP> D11553<US>

Cross-references:
  CAS: 137-58-6
  PubChem: 7847424
  ChEBI: 6456
  PDB-CCD: LQZ[PDBj]
  LigandBox: D00358
  J-GLOBAL: J5.631F
